Pathway: glycogen degradation
Organism: Escherichia coli O157:H7 (strain EC4115 / EHEC)

Class: Glycan degradation

Member: Glycogen debranching enzyme, gene glgX (ECH74115_4743), UniProt B5YUI7, EC 3.2.1.196
  Hydrolysis of (1->6)-alpha-D-glucosidic linkages to branches with degrees of polymerization of three or four glucose residues in limit dextrin.
  Evidence for the pathway: by sequence model
